Organism: Mus musculus
Source: CORUM 5.0

Subunits:
Apc
Diaph1
Mapre1

Complex: EB1-APC-mDia1 complex